Organism: Homo sapiens

Regulation collected from pathway and interaction resources:
1. Signalling regulators without a cited paper, each acts on [this gene product]: PRKACA [iPTMnet]
2. E2F4 (Transcription factor E2F4) regulates transcription of [this gene product] [HTRIdb; PMID 17531812]
3. FOXP3 (Forkhead box protein P3) regulates transcription of [this gene product] [HTRIdb; PMID 20554955]

Intercellular roles and location: gap junction, peripheral, plasma membrane, receptor, transmembrane

Target: GJA8
Identifier: P48165
Protein name: Gap junction alpha-8 protein